Central carbon metabolism in cancer
Consequences of blunting the mevalonate pathway in cancer identified by a pluri-omics approach. Sophie Goulitquer, et al. Cell Death Dis. 2018 Jul;9(7):745. PMC6030166, F8

Central carbon metabolism in cancer. Metabolite and gene expression changes in response to (lovastatin + docetaxel) treatment for 36 h. The metabolomics and lipidomics signaling pathways were overlaid with the alterations in gene expression following (lovastatin + docetaxel) treatment compared to control cells after 36 h. The color code was as follows: blue boxes and blue circles referred to down-regulated genes and down-regulated metabolites, respectively. Red boxes and red circles referred to up-regulated genes and up-regulated metabolites, respectively

Possible Homo sapiens genes, matched automatically to the figure's text: SLC1A5, ELL, SIRT3, SIRT6, MYC, GLS, ERBB2, IDE, OGDH, ACLY, PFKFB2, GCK, LDHA, MDH1, TIGAR, SLC16A3, PTEN
